MNXR163913: reaction in the MetaNetX namespace

Reaction: a 3,4-dehydro-3,4-flavan-diol = a dihydroflavonol
Mass and charge balanced.

The same reaction in each source database:
- MetaCyc RXN-18351: a 3,4-dehydro-3,4-flavan-diol => a dihydroflavonol
